Relations of Homo sapiens CCDC63 in Comparative Toxicogenomics Database, through Pathway Commons
This database curates links between chemicals and genes. Its gene-to-gene pairs are inferred by rule, often only because both genes are linked to the same chemical, so the cited papers may not show a direct effect.

CCDC63 has its expression controlled by PPARA [PMID 19710929].
CCDC63 is affected by CGP 52608 [PMID 28238834]; Lactic Acid [PMID 30851411]; atrazine [PMID 22378314]; benzo[a]pyrene [PMID 22316170, 27901495, 30157460]; benzo[e]pyrene [PMID 30157460]; bisphenol A [PMID 33376534]; cisplatin [PMID 27392435]; ethylparaben [PMID 37690743]; methapyrilene [PMID 30157460]; pirinixic acid [PMID 19710929].
CCDC63 is in a complex with RORA.